Text mining of the figure suggests these Homo sapiens genes: TRADD, FADD, IRF3, TLR3, RIPK1, BAX, TBK1

Caption: Antiviral apoptotic pathways. Induction of the extrinsic apoptotic pathway (pink shaded area) is initiated by the binding of a picornavirus-associated molecular pattern to a pathogen receptor (i), e.g., dsRNA to TLR3, MDA-5, or RIG-I. Subsequently, adaptor proteins TRIF, FADD, RIPK1, and TRADD are recruited directly to the receptor or via IPS-1 in the case of RIG-I and MDA-5 (ii), forming the death receptor complexes. Procaspase-8 is recruited to the death receptor complexes (iii) and undergoes autocatalysis (iv) to active caspase 8. Caspase 8 then cleaves and activates caspase 3 (v), which translocates to the nucleus (vi) and activates proteins to execute apoptotic morphological changes (vii). The cleavage of Bid by caspase 8 (xii) produces truncated Bid (tBid), which induces Bax and Bak (xiii) to insert into the outer mitochondrial membrane, allowing cytochrome c to translocate into the cytoplasm (ix). APAF-1 binds cytochrome c (x), and procaspase-9 is recruited to the complex, undergoing autocatalysis to caspase 9 (xi). Caspase 9 cleaves procaspase-3 to caspase 3 (v), which translocates to the nucleus (vi) and activates proteins to execute apoptotic morphological changes (vii). TBK1 and IKKε can also be recruited to IPS-1 (xv), and once recruited, phosphorylate IRF-3. Phospho-IRF-3 translocates to the outer mitochondrial membrane (xvi), complexing with Bax to form a pore (viii), releasing cytochrome c into the cytoplasm (ix) and inducing a procaspase-9-dependent apoptotic signaling cascade. Abbreviations: TLR3, Toll-like receptor 3; TRIF, TIR domain-containing adaptor-inducing beta interferon; RIPK1, receptor-interacting protein kinase 1; FADD, Fas-associated protein with death domain; TRADD, tumor necrosis factor receptor type 1-associated death domain protein; RIG-I, retinoic acid-inducible gene 1; MDA-5, melanoma differentiation-associated protein 5; IPS-1, interferon-β promoter stimulator 1; TBK1, TANK-binding kinase 1; IKKε, inhibitor of nuclear factor κB kinase epsilon; IRF-3, interferon regulatory factor 3; Bak, Bcl-2 homologous antagonist/killer; Bax, Bcl-2-like protein 4; Bid, BH3-interacting-domain death agonist; tBid, truncated Bid; APAF-1, apoptotic protease activating factor 1.
Paper: Picornaviruses and Apoptosis: Subversion of Cell Death. Sarah N. Croft, et al. mBio. 2017 Sep-Oct;8(5):e01009-17. PMC5605936, F1
Pathway figure: Antiviral apoptotic pathways
